TC 1.E: Holins

Holins consist of about forty distinct families of proteins that exhibit common structural and functional characteristics but which frequently do not exhibit statistically significant sequence similarity between members of distinct families. They are encoded within the genomes of Gram-positive and Gram-negative bacteria as well as those of the bacteriophage of these organisms. Their primary function appears to be transport of murein hydrolases across the cytoplasmic membrane to the cell wall where these enzymes hydrolyze the cell wall polymer as a prelude to cell lysis. When chromosomally encoded, these enzymes are therefore autolysins. Holins may also facilitate leakage of electrolytes and nutrients from the cell cytoplasm, thereby promoting cell death. Some may catalyze export of nucleases. There are seven holin superfamilies in TCDB (Reddy and Saier 2013; Saier and Reddy 2015). Holins have been used to export bacterial recombinant proteins (Guo et al. 2022).

Although the amino acid sequences of holins are divergent, they often exhibit (1) small sizes (60-145 amino acyl residues), (2) one, two, three or four putative transmembrane spanners (TMSs), depending on the protein, each separated by a putative β-turn linker region, (3) a hydrophilic N-terminus that is localized to the cytoplasm or periplasm, and (4) a highly polar, charge-rich C-terminal domain. The murein hydrolases lack N-terminal signal sequences, and therefore are not believed to be transported via the general secretory pathway (TC #3.A.5). Holins are undoubtedly present as homooligomeric complexes that form pores through the cytoplasmic membrane which provide a passive transport function. Whether or not they function in conjunction with other proteins is not known. If not, transport of the murein hydrolase is not likely to be driven by ATP hydrolysis or by the pmf as is true for many other protein export systems (TC subclass 3.A or TC subclass 2.A, respectively).

Holins accumulate harmlessly in the cytoplasmic membrane during phage infection cycle until suddenly, at an allele-specific time, they form lethal lesions, or 'holes'. The holes caused by S105 have an average diameter of 340 nm, and some exceeding 1 micron. Most cells exhibit only one irregular hole, randomly positioned in the membrane, irrespective of its size (Dewey et al., 2010).  Holins with anti-microbial functions have been reviewed (Donovan 2007).

The generalized transport reaction catalyzed by holins is believed to be:

Murein hydrolase (in) → Murein hydrolase (out).

1.E.1  The P21 Holin S (P21 Holin) Family
1.E.2  The λ Holin S (λ Holin) Family
1.E.3  The P2 Holin (P2 Holin) Family
1.E.4  The LydA Holin (LydA Holin) Family
1.E.5  The PRD1 Phage P35 Holin (P35 Holin) Family
1.E.6  The T7 Holin (T7 Holin) Family
1.E.7  The HP1 Holin (HP1 Holin) Family
1.E.8  The T4 Holin (T4 Holin) Family
1.E.9  The T4 Immunity (T4 Imm) Family
1.E.10  The Bacillus subtilis φ29 Holin (φ29 Holin) Family
1.E.11  The φ11 Holin (φ11 Holin) Family
1.E.12  The φAdh Holin (φAdh Holin) Family
1.E.13  The Firmicute phage φU53 Holin (φU53 Holin) Family
1.E.14  The CidA/LrgA Holin (CidA/LrgA Holin) Family
1.E.15  The ArpQ Holin (ArpQ Holin) Family
1.E.16  The Cph1 Holin (Cph1 Holin) Family
1.E.17  The BlyA Holin (BlyA Holin) Family
1.E.18  The Lactococcus lactis Phage r1t Holin (r1t Holin) Family
1.E.19  The Clostridium difficile TcdE Holin (TcdE Holin) Family
1.E.20  The Pseudomonas aeruginosa Hol Holin (Hol Holin) Family
1.E.21  The Listeria Phage A118 Holin (Hol118) Family
1.E.22  The Neisserial Phage-associated Holin (NP-Holin) Family
1.E.23  The Bacillus Spore Morphogenesis and Germination Holin (BSH) Family
1.E.24  The Bacterophage Dp-1 Holin (Dp-1 Holin) Family
1.E.25  The Pseudomonas phage F116 Holin (F116 Holin) Family
1.E.26  The Holin LLH (Holin LLH) Family
1.E.27  The BhlA Holin (BhlA Holin) Family
1.E.28  The Streptomyces aureofaciens Phage Mu1/6 Holin (Mu1/6 Holin) Family
1.E.29  The Holin Hol44 (Hol44) Family
1.E.30  The Vibrio Holin (Vibrio Holin) Family
1.E.31  The SPP1 Holin (SPP1 Holin) Family
1.E.32  The Actinobacterial 1 TMS Holin (A-1 Holin) Family
1.E.33  The 2 or 3 TMS Putative Holin (2/3 Holin) Family
1.E.34  The Putative Actinobacterial Holin-X (Hol-X) Family
1.E.35  The Mycobacterial 1 TMS Phage Holin (M1 Hol) Family
1.E.36  The Mycobacterial 2 TMS Phage Holin (M2 Hol) Family
1.E.37  The Phage T1 Holin (T1 Holin) Family
1.E.38  The Staphylococcus phage P68 Putative Holin (P68 Hol) Family
1.E.39  The Mycobacterial Phage PBI1 Gp36 Holin (Gp36 Hol) Family
1.E.40  The Mycobacterial 4 TMS Phage Holin (MP4 Holin) Family
1.E.41  The Deinococcus/Thermus Holin (D/T-Hol) Family
1.E.42  The Putative Holin-like Toxin (Hol-Tox) Family
1.E.43  The Putative Transglycosylase-associated Holin (T-A Hol) Family
1.E.44  The Putative Lactococcus lactis Holin (LLHol) Family
1.E.45  The Xanthomonas Phage Holin (XanPHol) Family
1.E.46  The Prophage Hp1 Holin (Hp1Hol) Family
1.E.47  The Caulobacter Phage Holin (CauHol) Family
1.E.48  The Enterobacterial Holin (EBHol) Family
1.E.49  The Putative Treponema 4 TMS Holin (Tre4Hol) Family
1.E.50  The Beta-Proteobacterial Holin (BP-Hol) Family
1.E.51  The Putative Listeria Phage Holin (LP-Hol) Family
1.E.52  The Flp/Fap Pilin Putative Holin (FFPP-Hol) Family
1.E.53  The Toxic Hok/Gef Protein (Hok/Gef) Family
1.E.54  The Gene Transfer Agent-release Holin (GTA-Hol) Family
1.E.55  The Brachyspira holin (B-Hol) Family
1.E.56  The Putative 3 TMS Holin (3-Hol) Family
1.E.57  The Actinobacterial Phage Holin (APH) Family
1.E.58  The Erwinia Phage Phi-Ea1h Holin (EPPE-Hol) Family
1.E.59  The Putative Acholeplasma Phage L2 Holin (L2 Holin) Family
1.E.60  The Putative Holin (Pu-Hol) Family
1.E.61  The Pseudomonas phage phiKMV (PpKMV holin) Family
1.E.62  The Putative Firmicute Phage Holin (YvrJ) Family
1.E.63  The Actinobacterial Phage Holin (HolSD) Family
1.E.64  The P7 Phage Holin LydD (LydD) Family
1.E.65  The Firmicute Prophage XhlA Holin (XhlA) Family
1.E.66  The Phage Mu Holin-like Releasin (Releasin) Family
1.E.67  The Holin of Pseudomonas phage HZ2201 (HolinPP) Family
1.E.68  The Holin of Phage SGF2 (H-PSGF2) Family
1.E.69  The Caudoviricetes Holin (CVH) Family
1.E.70  The Putative Archaeal Holin (PAH1) Family
1.E.71  The Bacteriophage Holin-2 (BPH2) Family
1.E.72  The Archaeal/Bacterial 4 TMS Putative Holin (AB4Holin) Family
1.E.73  Family 1.E.73
1.E.74  Family 1.E.74